Pathway figure: From Channels to Canonical Wnt Signaling: A Pathological Perspective
Paper: From Channels to Canonical Wnt Signaling: A Pathological Perspective. Silvia Muccioli, et al. Int J Mol Sci. 2021 May;22(9):4613. PMC8125460, F2
Candidate Homo sapiens genes, from OCR of the figure and alias matching: CTNNB1, MYC, GSK3B, AQP1, AXIN1, APC

Caption: Ca2+ dynamics finely tune canonical Wnt signaling. (A) β-catenin is a negatively charged protein, which cannot passively overcome nuclear membranes. Ca2+ release from the ER contributes to the neutralization of the negatively charged residues of β-catenin, enabling its translocation into the nucleus. (B) Mitochondrial homeostasis are requirements for all the cell, including glycolytic ones. Indeed, the mitochondrial ATP synthesis enables Ca2+ storage in the ER. When the ion balance (e.g., [H+], [K+] and/or [Ca2+]) is improper, the ER-stress arise. The ER-stress cascade activates CHOP, which represses Wnt signaling by competing with TCF, ultimately resulting in negative regulation of the Wnt cascade. (C) Wnt signaling is closely interconnected with other pathways, such as the PI3K/AKT pathway, which plays a crucial role in Wnt signaling regulation by modulating GSK3β activity. In this context, Ca2+ concentration plays a critical role in the Wnt/AKT crosstalk. (D) Channel proteins can also contribute to Wnt regulation in a pore-independent manner, such as Aquaporin1 (AQP1). Recent evidence demonstrated that AQP1 physically interacts with GSK3β, Axin1, and LRP in a multi-complex platform that eventually promotes complex activity destruction.
